A KEGG ortholog group

## Pathways
* MAPK signaling pathway (map04010)
* NF-kappa B signaling pathway (map04064)
* Toll-like receptor signaling pathway (map04620)
* NOD-like receptor signaling pathway (map04621)
* Toll and Imd signaling pathway (map04624)
* Alcoholic liver disease (map04936)
* Pathogenic Escherichia coli infection (map05130)
* Shigellosis (map05131)
* Salmonella infection (map05132)
* Pertussis (map05133)
* Legionellosis (map05134)
* Yersinia infection (map05135)
* Leishmaniasis (map05140)
* Chagas disease (map05142)
* African trypanosomiasis (map05143)
* Malaria (map05144)
* Toxoplasmosis (map05145)
* Tuberculosis (map05152)
* Hepatitis B (map05161)
* Measles (map05162)
* Influenza A (map05164)
* Herpes simplex virus 1 infection (map05168)
* Epstein-Barr virus infection (map05169)
* Human immunodeficiency virus 1 infection (map05170)
* Coronavirus disease - COVID-19 (map05171)
* PD-L1 expression and PD-1 checkpoint pathway in cancer (map05235)
* Lipid and atherosclerosis (map05417)

## Diseases
* Pyogenic bacterial infections, recurrent, due to MYD88 deficiency (H00721)
* Primary central nervous system lymphoma (H02424)
* Diffuse large B-cell lymphoma, not otherwise specified (H02434)

Name of this ortholog: myeloid differentiation primary response protein MyD88
KEGG ortholog K04729
Symbol: MYD88

## Genes in model organisms
* Homo sapiens (human): MYD88
* Mus musculus (house mouse): Myd88
* Drosophila melanogaster (fruit fly): Myd88
* Rattus norvegicus (rat): Myd88
* Danio rerio (zebrafish): myd88

## References
* Bonnert TP et al. The cloning and characterization of human MyD88: a member of an IL-1 receptor related family. FEBS Lett 402:81-4 (1997) PMID:9013863
